Organism: Xanthomonas oryzae pv. oryzae (strain PXO99A)

Member: Elongation factor protein EfpL, gene efpL (PXO_00104), UniProt B2SV69
  Location: Cytoplasm
  Function: Involved in peptide bond synthesis. Alleviates ribosome stalling at di-proline-containing sequences; in rare cases stalled nascent peptides lacking di-Pro can also be rescued.
  Evidence for the pathway: by sequence model

Pathway: polypeptide chain elongation (protein biosynthesis) in Xanthomonas oryzae pv. oryzae (strain PXO99A).
